One subsystem of Haecon_GEMv05, a genome-scale metabolic model of Haemonchus contortus: 38 reactions and 26 genes.

- cholesterol + STAR -> cholesterol-STAR in the cytosol. MAR01924, encoded by V3C99_000085 or V3C99_001743 or V3C99_005284. PMID 15897605.
- cholesterol-STAR -> cholesterol + STAR in the mitochondria. MAR01926, no gene assigned. PMID 16973755.
- cholesterol + H+ + NADPH + O2 -> 22beta-hydroxycholesterol + H2O + NADP+ in the mitochondria. MAR01927 (EC 1.14.13.-), encoded by V3C99_013139 or V3C99_015162. PMID 9578606, 3024157.
- 22beta-hydroxycholesterol + H+ + NADPH + O2 -> 20alpha,22beta dihydroxycholesterol + H2O + NADP+ in the mitochondria. 22beta-Hydroxycholesterol:oxygen oxidoreductase (side-chain-cleaving) (EC 1.14.15.16), encoded by V3C99_012602. PMID 3024157, 9578606.
- 20alpha,22beta dihydroxycholesterol + H+ + NADPH + O2 -> 2 H2O + isocaproic-aldehyde + NADP+ + pregnenolone in the mitochondria. 20alpha,22beta-Dihydroxycholesterol,ferredoxin:oxygen oxidoreductase (side-chain-cleaving) (EC 1.14.15.16), encoded by V3C99_012602. PMID 9578606, 3024157.
- cholesterol + H+ + NADPH + 2 O2 -> 2 H2O + isocaproic-aldehyde + NADP+ + pregnenolone in the mitochondria. MAR07935 (EC 1.14.15.6), encoded by V3C99_012602.
- cholesterol + 2 H+ + O2 + 2 reduced adrenal ferredoxin -> 20-hydroxycholesterol + H2O + 2 oxidized adrenal ferredoxin in the cytosol. Cholesterol:oxygen oxidoreductase (side-chain-cleaving) (EC 1.14.15.6), encoded by V3C99_012602.
- 20-hydroxycholesterol + 2 H+ + O2 + 2 reduced adrenal ferredoxin -> 20alpha,22beta dihydroxycholesterol + H2O + 2 oxidized adrenal ferredoxin in the cytosol. 20alpha-Hydroxycholesterol:oxygen oxidoreductase (side-chain-cleaving) (EC 1.14.15.6), encoded by V3C99_012602.
- 17alpha,20alpha-dihydroxycholesterol + 4 H+ + 2 O2 + 4 reduced adrenal ferredoxin -> 17alpha-hydroxypregnenolone + 3 H2O + isocaproic-aldehyde + 4 oxidized adrenal ferredoxin in the cytosol. 17alpha,20alpha-Dihydroxycholesterol:oxygen oxidoreductase (side-chain-cleaving) (EC 1.14.15.6), encoded by V3C99_012602.
- H+ + isocaproic-aldehyde + NADPH -> 4-methylpentan-1-ol + NADP+ in the cytosol. MAR01931 (EC 1.1.1.21), encoded by V3C99_000626 or V3C99_006736 or V3C99_007720. PMID 8645003.
- 11-deoxycorticosterone + 2 H+ + O2 + 2 reduced ferredoxin -> corticosterone + H2O + 2 oxidized ferredoxin in the cytosol. 11-deoxycorticosterone,reduced ferredoxin:oxygen oxidoreductase (11-hydroxylating) (EC 1.14.15.4), encoded by V3C99_012602.
- 17alpha,21-dihydroxypregnenolone + 2 H+ + O2 + 2 reduced ferredoxin -> 11beta,17alpha,21-trihydroxypregnenolone + H2O + 2 oxidized ferredoxin in the cytosol. 17alpha,21-dihydroxypregnenolone:oxygen oxidoreductase (11-hydroxylating) (EC 1.14.15.4), encoded by V3C99_012602.
- 17alpha-hydroxyprogesterone + H+ + NADPH + O2 -> 21-deoxycortisol + H2O + NADP+ in the cytosol. steroid,reduced-adrenal-ferredoxin:oxygen oxidoreductase (11-hydroxylating) (EC 1.14.15.4), encoded by V3C99_012602.
- 5alpha-pregnane-3,20-dione + NADP+ <-> H+ + NADPH + progesterone in the cytosol. 5alpha-pregnane-3,20-dione:NADP+ delta4-oxidoreductase (EC 1.3.1.30), encoded by V3C99_003103 or V3C99_016023.
- H+ + NADPH + O2 + progesterone -> 11beta-hydroxyprogesterone + H2O + NADP+ in the cytosol. progesterone,reduced ferredoxin:oxygen oxidoreductase (11-hydroxylating) (EC 1.14.15.4), encoded by V3C99_012602.
- 11-deoxycorticosterone + H+ + NADPH + O2 -> corticosterone + H2O + NADP+ in the mitochondria. MAR02009 (EC 1.14.15.4), encoded by V3C99_012602. PMID 2592361, 1741400.
- corticosterone + H+ + NADPH + O2 -> 18-hydroxycorticosterone + H2O + NADP+ in the mitochondria. MAR02010 (EC 1.14.15.5), encoded by V3C99_012602. PMID 2592361, 2256920.
- 18-hydroxycorticosterone + H+ + NADPH + O2 -> aldosterone + 2 H2O + NADP+ in the mitochondria. MAR02011 (EC 1.14.15.5), encoded by V3C99_012602. PMID 2592361, 2256920.
- bilirubin + 2 UDP-glucuronate -> bilirubin-bisglucuronoside + 2 UDP in the endoplasmic reticulum. UDPglucuronate beta-D-glucuronosyltransferase(acceptor-unspecific) (EC 2.4.1.17), encoded by V3C99_007068 or V3C99_007069 or V3C99_007540 or V3C99_012650 or V3C99_012940 or V3C99_012941. PMID 10575553, 12920162, 16399341.
- 11-deoxycorticosterone + H+ + NADPH + 2 O2 -> aldosterone + 2 H2O + NADP+ in the mitochondria. MAR07934 (EC 1.14.15.5), encoded by V3C99_012602.
- 4-androstene-3,17-dione + NADPH + 2 O2 -> estrone + formate + 2 H2O + NADP+ in the endoplasmic reticulum. MAR07940, encoded by V3C99_008127 or V3C99_012815 or V3C99_013232 or V3C99_013894 or V3C99_015041 or V3C99_015153.
- estrone + UDP-glucuronate -> estrone-glucuronide + UDP in the endoplasmic reticulum. UDPglucuronate beta-D-glucuronosyltransferase(acceptor-unspecific) (EC 2.4.1.17), encoded by V3C99_007068 or V3C99_007540.
- estrone + H+ + NADH -> estradiol-17beta + NAD+ in the endoplasmic reticulum. Estradiol-17beta:NAD+ 17-oxidoreductase (EC 1.1.1.62, 1.1.1.64), encoded by V3C99_001435 or V3C99_015840 or V3C99_019223.
- estradiol-17beta + UDP-glucuronate -> estradiol-17beta 3-glucuronide + UDP in the endoplasmic reticulum. UDPglucuronate beta-D-glucuronosyltransferase(acceptor-unspecific) (EC 2.4.1.17), encoded by V3C99_007068 or V3C99_007069 or V3C99_007540 or V3C99_012650 or V3C99_012940 or V3C99_012941.
- estradiol-17beta + H+ + NADPH + O2 -> estriol + H2O + NADP+ in the endoplasmic reticulum. ESTRr, no gene assigned.
- estriol + UDP-glucuronate -> 16-glucuronide-estriol + UDP in the endoplasmic reticulum. UDPglucuronate beta-D-glucuronosyltransferase(acceptor-unspecific) (EC 2.4.1.17), encoded by V3C99_007068 or V3C99_007540 or V3C99_012650 or V3C99_012940 or V3C99_012941.
- estrone + H+ + NADPH -> estradiol-17beta + NADP+ in the endoplasmic reticulum. 17-beta-estradiol 17-dehydrogenase (EC 1.1.1.62), encoded by V3C99_001435 or V3C99_015840 or V3C99_019223. PMID 19027824.
- 4-androstene-3,17-dione + H+ + NADH -> NAD+ + testosterone in the endoplasmic reticulum. testosterone:NAD+ 17-oxidoreductase (EC 1.1.1.239), encoded by V3C99_015840 or V3C99_019223.
- NADPH + 2 O2 + testosterone -> estradiol-17beta + formate + 2 H2O + NADP+ in the endoplasmic reticulum. MAR07941, encoded by V3C99_008127 or V3C99_012815 or V3C99_013232 or V3C99_013894 or V3C99_015041 or V3C99_015153.
- H+ + NADPH + O2 + testosterone -> 19-hydroxytestosterone + H2O + NADP+ in the endoplasmic reticulum. MAR07957 (EC 1.14.14.1), encoded by V3C99_008127 or V3C99_012815 or V3C99_013232 or V3C99_013894 or V3C99_015041 or V3C99_015153.
- H+ + NADPH + O2 + testosterone -> 6beta-hydroxytestosterone + H2O + NADP+ in the endoplasmic reticulum. MAR07958 (EC 1.14.14.1), encoded by V3C99_008127.
- testosterone + UDP-glucuronate -> testosterone glucuronide + UDP in the endoplasmic reticulum. 17beta-hydroxysteroid UDP-glucuronosyltransferase (EC 2.4.1.17), encoded by V3C99_007068 or V3C99_007540 or V3C99_012650 or V3C99_012940 or V3C99_012941.
- androsterone + UDP-glucuronate -> androsterone-glucuronide + UDP in the endoplasmic reticulum. UDPglucuronate beta-D-glucuronosyltransferase(acceptor-unspecific) (EC 2.4.1.17), encoded by V3C99_007068 or V3C99_007540 or V3C99_012650 or V3C99_012940 or V3C99_012941.
- etiocholanolone + UDP-glucuronate -> etiocholan-3alpha-ol-17-one 3-glucuronide + UDP in the endoplasmic reticulum. UDPglucuronate beta-D-glucuronosyltransferase(acceptor-unspecific) (EC 2.4.1.17), encoded by V3C99_007068 or V3C99_007540.
- 5-alpha-dihydrotestosterone + UDP-glucuronate -> 5alpha-dihydrotestosterone-glucuronide + UDP in the endoplasmic reticulum. MAR07987 (EC 2.4.1.17), encoded by V3C99_007068 or V3C99_007540 or V3C99_012650 or V3C99_012940 or V3C99_012941.
- bilirubin + UDP-glucuronate <-> bilirubin-monoglucuronoside + UDP in the endoplasmic reticulum. UDP-Glucuronosyltransferase 1-10 Precursor, Microsomal (EC 2.4.1.17), encoded by V3C99_007068 or V3C99_007540. PMID 7945246.
- 4-androstene-3,17-dione + H+ + NADPH + O2 -> H2O + NADP+ + 19-Hydroxyandrost-4-Ene-3,17-Dione in the cytosol. Hydroxylation of Androst-4-Ene-3, 17-Dione (EC 1.14.14.1), encoded by V3C99_012815 or V3C99_013232 or V3C99_013894 or V3C99_015041 or V3C99_015153. PMID 21962087.
- 16alpha-hydroxyestrone + H+ + NADH -> estriol + NAD+ in the endoplasmic reticulum. ESTR2r (EC 6.2.1.2), no gene assigned.

Subsystem: Steroid metabolism